MNXR202201: reaction in the MetaNetX namespace

Reaction: deoxyerythrostominone [side 1] = deoxyerythrostominone [side 2]
Mass and charge balanced. Transport between compartments.
Compounds:
- deoxyerythrostominone (MNXM1378612; chebi:194115), C17H16O7, charge 0, SMILES COC1=C(O)C2=C(C(=O)C3=C(O[C@@H](CC(C)=O)CC3)C2=O)C(O)=C1

The same reaction in each source database:
- Rhea 74991: deoxyerythrostominone(in) = deoxyerythrostominone(out)
